Organism: Homo sapiens
EC: 2.7.11.1
General function: Involved in protein kinase activity
Specific function: The activated kinase acts on a variety of targets
Domains: Pkinase (PF00069), PBD (PF00786)

Associated metabolites:
Guanosine triphosphate

Gene Ontology:
Function: protein kinase activity; protein serine/threonine kinase activity; transferase activity; atp binding; adenyl ribonucleotide binding; adenyl nucleotide binding; purine nucleoside binding; nucleoside binding; kinase activity; transferase activity, transferring phosphorus-containing groups; catalytic activity; binding
Process: metabolic process; phosphate metabolic process; phosphorus metabolic process; phosphorylation; protein amino acid phosphorylation; cellular metabolic process

References:
PMID 15489334, PMID 19690332, PMID 19369195, PMID 16959974, PMID 17344846, PMID 11278661

Protein: Serine/threonine-protein kinase PAK 6 (gene PAK6, UniProt Q9NQU5, HMDBP01253, locus 15q14); also called PAK-5, PAK-6, p21-activated kinase 6